Regulon: FruR regulon
Organism: Azotobacter vinelandii AvOP
Source: RegPrecise 3
Regulator type: Transcription factor
Regulation mode: repressor
Size: 4 genes in 2 operons
Method: comparative genomics reconstruction; positions are relative to the first gene's start codon
Biological process: Fructose utilization
Effector: Fructose-1-phosphate; Fructose-1,6-diphosphate
Regulator family: LacI
Regulator locus tag: Avin_12180
Regulog: FruR - Pseudomonadaceae

Regulated operons:
Operon fruB-fruK-fruA
  Site: AGTGAAACGATTCAGC at -109 (score 4.8)
  fruB (Avin_12190): Fructose-specific phosphocarrier protein HPr (EC 2.7.1.69) / PTS system, fructose-specific IIA component (EC 2.7.1.69)
  fruK (Avin_12200): 1-phosphofructokinase (EC 2.7.1.56)
  fruA (Avin_12210): PTS system, fructose-specific IIB component (EC 2.7.1.69) / PTS system, fructose-specific IIC component (EC 2.7.1.69)
Operon fruR
  Site: GCTGAATCGTTTCACT at -81 (score 5.3)
  fruR (Avin_12180): Fructose operon transcriptional regulator FruR, LacI family
